pathway: C5-Branched dibasic acid metabolism

ModelSEED model template for archaea, version 6. Each reaction is followed by the functional roles that bring it into a model.

L-threo-3-Methylaspartate <=> L-Glutamate (rxn00195; conditional)
  requires: Methylaspartate mutase, E subunit (EC 5.4.99.1) AND Methylaspartate mutase, S subunit (EC 5.4.99.1)
2-Oxoglutarate + L-threo-3-Methylaspartate <=> L-Glutamate + Methyloxaloacetate (rxn02976; gapfilling)
CO2 + 2-Oxobutyrate <=> H+ + Methyloxaloacetate (rxn00736; conditional)
S-Citramalate <=> Pyruvate + Acetate (rxn00234; conditional)
Acetyl-CoA + H+ + S-Citramalate <=> Acetate + L-Citramalyl-CoA (rxn02257; conditional)
L-Citramalyl-CoA <=> H2O + Itaconyl-CoA (rxn01805; conditional)
ATP + CoA + H+ + Itaconate => ADP + Phosphate + Itaconyl-CoA (rxn01731; conditional)
H+ + Succinyl-CoA + Itaconate <=> Succinate + Itaconyl-CoA (rxn01734; conditional)
CoA + H+ + 2-Hydroxyglutarate <=> H2O + Glyoxalate + Propionyl-CoA (rxn00680; conditional)
H+ + cis-Aconitate => CO2 + Itaconate (rxn01605; conditional)
H+ + Succinyl-CoA + S-Citramalate <=> Succinate + L-Citramalyl-CoA (rxn02258; conditional)
S-Citramalate <=> H2O + Mesaconate (rxn02622; conditional)
H2O + Mesaconate <=> L-threo-3-Methylmalate (rxn02623; gapfilling)
CoA + 2 H+ + Mesaconate <=> H2O + Mesaconyl-CoA (rxn02624; gapfilling)
L-threo-3-Methylaspartate <=> NH3 + Mesaconate (rxn02625; conditional)
  requires: methylaspartate ammonia-lyase (EC 4.3.1.2) AND methylaspartate ammonia-lyase
H2O + Citraconate <=> D-threo-3-Methylmalate (rxn02750; gapfilling)
ATP + NH3 + 4-Methylene-L-glutamate => PPi + AMP + 2 H+ + 4-Methylene-L-glutamine (rxn01956; conditional)
H2O + 4-Methylene-L-glutamine <=> NH3 + 4-Methylene-L-glutamate (rxn01957; conditional)